# METTL3 (methyltransferase 3, N6-adenosine-methyltransferase complex catalytic subunit) (part 1 of 2)

Organism: Homo sapiens
Source: CollecTRI2
Regulator class: candidate transcription cofactor
Content: signed links from curated resources and from text mining of abstracts (ExTRI2); counts in brackets are statements of an increase or a decrease

Activated targets (302):
- ABCB1: ExTRI2; PMID 33420414
- ABCC1: ExTRI2; PMID 35030640
- ABCC4: ExTRI2; PMID 37563361
- ABCG2 (ATP binding cassette subfamily G member 2 (JR blood group)): ExTRI2; PMID 33420414
- ABHD11: ExTRI2 (3 up, 0 down); PMID 32892348
- ACIN1: ExTRI2 (3 up, 0 down); PMID 35255776
- ACP5: ExTRI2; PMID 32121289
- ACSL3: ExTRI2; PMID 38003537
- ADAM10: ExTRI2 (2 up, 0 down); PMID 37976602
- ADAR: ExTRI2; PMID 30781903, 33509238
- ADGRD1: ExTRI2; PMID 34185971
- ADH7: ExTRI2; PMID 37335109
- AGR2 (anterior gradient 2, protein disulphide isomerase family member): ExTRI2 (2 up, 0 down); PMID 34964205
- AKR1B10: ExTRI2; PMID 36476503
- AKT1: ExTRI2 (8 up, 3 down); PMID 36444808, 35284536, 33121495, 33932138, 36963524, 32017066, 36058761, 32365051 and 2 more
- ALPP: ExTRI2 (2 up, 0 down); PMID 30696066, 37323630
- ANLN: ExTRI2; PMID 36923927
- ANXA1: ExTRI2; PMID 36269280
- APOA1: ExTRI2; PMID 38190128
- ARC (activity regulated cytoskeleton associated protein): ExTRI2 (3 up, 0 down); PMID 35547627
- ARHGAP5: ExTRI2; PMID 31097692, 36077054
- ASH1L: ExTRI2 (2 up, 0 down); PMID 36753389
- ATAD2: ExTRI2; PMID 32044716
- ATAT1: ExTRI2; PMID 36881554
- ATG14: ExTRI2; PMID 36244321
- ATG2A: ExTRI2; PMID 36244321
- ATG5: ExTRI2 (7 up, 3 down); PMID 34279591, 36564367, 33177491, 33968659, 33590832, 37151889, 38056309, 36244321
- ATG7: ExTRI2 (3 up, 1 down); PMID 34279591, 36564367, 33177491, 34706873
- AXL: ExTRI2; PMID 30249526, 32869897
- BANCR: ExTRI2; PMID 37998732
- BCL6: ExTRI2; PMID 33637761
- BGLAP: ExTRI2; PMID 34645714
- BHLHE41 (basic helix-loop-helix family member e41): ExTRI2; PMID 35700773
- BUD13: ExTRI2; PMID 36463205
- CBX2: ExTRI2; PMID 37777021
- CCL20: ExTRI2; PMID 37751743
- CCL5: ExTRI2; PMID 38065069
- CCN2: ExTRI2 (2 up, 0 down); PMID 36917263, 37389924
- CCNA2: ExTRI2; PMID 29866655
- CCNE1: ExTRI2 (2 up, 0 down); PMID 32039568
- CCR5: ExTRI2; PMID 37405565
- CD24: ExTRI2 (3 up, 0 down); PMID 35869629
- CD274: ExTRI2 (8 up, 3 down); PMID 35502544, 36212476, 35197058, 37402945, 37751743, 34476262, 35813476
- CD40: ExTRI2; PMID 31015515
- CD44: ExTRI2; PMID 38073586, 34076991
- CD47: ExTRI2; PMID 33582561
- CD80: ExTRI2 (2 up, 0 down); PMID 31015515, 32457372
- CD86: ExTRI2; PMID 32457372
- CDC25B: ExTRI2; PMID 35287752
- CDH1: ExTRI2; PMID 31982139, 34735003
- CDH2: ExTRI2 (3 up, 0 down); PMID 32512975, 32668092, 30762711
- CLU: ExTRI2; PMID 36653890
- COL12A1: ExTRI2; PMID 35399719
- COL1A1: ExTRI2; PMID 34645714
- COL4A1: ExTRI2; PMID 34565019
- COPS5: ExTRI2 (3 up, 0 down); PMID 36100071
- COXFA4: ExTRI2; PMID 35977935
- CPEB2: ExTRI2; PMID 36064747
- CPT1A (carnitine palmitoyltransferase 1A): ExTRI2; PMID 37335109
- CSF2: ExTRI2 (2 up, 0 down); PMID 32148516, 37865637
- CTNNB1: ExTRI2 (2 up, 0 down); PMID 32825955, 37954496, 36750551, 36958694
- CTNNBIP1: ExTRI2; PMID 35474040
- CTSK: ExTRI2; PMID 32121289
- CTSL: ExTRI2 (2 up, 0 down); PMID 36382580
- CXCL1: ExTRI2; PMID 37751743
- CXCL12: ExTRI2; PMID 32148516
- CXCL5: ExTRI2; PMID 37751743
- CXCR5: ExTRI2; PMID 33637761
- CYP2B6: ExTRI2; PMID 37710320, 36113565
- CYP4F2: ExTRI2 (2 up, 0 down); PMID 35780619
- CYP7A1: ExTRI2; PMID 37335109
- DANCR: ExTRI2 (4 up, 0 down); PMID 35096816, 37469575
- DCSTAMP: ExTRI2; PMID 32121289
- DDR2: ExTRI2 (2 up, 0 down); PMID 38154356
- DDT: ExTRI2; PMID 32719721
- DEK: ExTRI2 (4 up, 0 down); PMID 35742899, 9223399
- DLG4: ExTRI2; PMID 34593014
- DMP1: ExTRI2; PMID 35981698
- DRG1: ExTRI2 (3 up, 0 down); PMID 32266933
- E2F5: ExTRI2; PMID 35985439
- EGF: ExTRI2; PMID 35502895
- EGFR: ExTRI2, SIGNOR (5 up, 1 down); PMID 27117702, 36898427, 34530048, 35001873
- ENO1: ExTRI2; PMID 36413861
- EVL: ExTRI2; PMID 37537731
- EZH2: ExTRI2 (4 up, 4 down); PMID 34476922, 34586728, 32373962, 32373970, 35392146, 37860497, 36736874, 31154015
- FABP5: ExTRI2; PMID 37858219, 38097926
- FASN: ExTRI2; PMID 31405565
- FBXO31: ExTRI2 (2 up, 0 down); PMID 38216561
- FBXO43: ExTRI2; PMID 36765911
- FBXW7: ExTRI2; PMID 33676554
- FEN1 (flap structure-specific endonuclease 1): ExTRI2; PMID 33224879
- FGD5 (FYVE, RhoGEF and PH domain containing 5): ExTRI2 (2 up, 0 down); PMID 37755125
- FGF2: ExTRI2; PMID 32148516
- FGFR3: ExTRI2; PMID 36167542
- FN1: ExTRI2; PMID 31982139
- FOS: ExTRI2 (2 up, 1 down); PMID 32121289, 38082402
- FOXD2: ExTRI2 (2 up, 0 down); PMID 34589576
- FOXO3: ExTRI2; PMID 32368828, 36736874
- FUT8: ExTRI2; PMID 37669906
- FZD10: ExTRI2; PMID 32869897, 36764493
- GADD45G: ExTRI2; PMID 34491359
- GAS6 (growth arrest specific 6): ExTRI2; PMID 37313656
- GATA3 (GATA binding protein 3): ExTRI2; PMID 37400674
- GLI1: ExTRI2; PMID 31806999
- GLRX: ExTRI2; PMID 37735974
- GLS2: ExTRI2; PMID 34094960
- GNAS: ExTRI2; PMID 34491359
- HAGLR: ExTRI2 (3 up, 0 down); PMID 38075198
- HCFC1: ExTRI2; PMID 35685469
- HDAC5: ExTRI2 (3 up, 1 down); PMID 35396379, 34150020, 33414476
- HDGF: ExTRI2; PMID 31582403, 36265285
- HGF: ExTRI2; PMID 32148516
- HK2: ExTRI2 (6 up, 0 down); PMID 36403721, 37580808, 32245489, 32626532, 33099572
- HLF: ExTRI2; PMID 36958694
- HMGA1: ExTRI2; PMID 33526059
- HMGA2: ExTRI2 (3 up, 0 down); PMID 34419065, 38073586, 36945110
- HNRNPC (heterogeneous nuclear ribonucleoprotein C): ExTRI2 (2 up, 0 down); PMID 33070036, 37194014
- HOTAIRM1: ExTRI2; PMID 37954893
- HOXC10: ExTRI2; PMID 38063205, 37733108
- HTR1B: ExTRI2; PMID 37990254
- ICOS: ExTRI2; PMID 33637761
- ID2 (inhibitor of DNA binding 2): ExTRI2 (3 up, 0 down); PMID 37196908
- IGF1: ExTRI2; PMID 32719721
- IGF1R: ExTRI2; PMID 34185427
- IGF2: ExTRI2; PMID 29858072
- IGF2BP2: ExTRI2; PMID 37194014, 34185427, 37983610, 37816718
- IGFBP2: ExTRI2 (2 up, 0 down); PMID 38012763, 37954893
- IGFBP3: ExTRI2; PMID 36657656
- IL11: ExTRI2; PMID 37926706
- IL12B: ExTRI2; PMID 31015515
- IL17A: ExTRI2 (3 up, 1 down); PMID 37434495, 37405565, 36753389, 37355989
- IL18: ExTRI2 (3 up, 0 down); PMID 37871286
- IL1B: ExTRI2 (2 up, 1 down); PMID 36169946, 37932814, 35165276
- IL24 (interleukin 24): ExTRI2 (2 up, 0 down); PMID 35718042
- IL6: ExTRI2 (7 up, 5 down); PMID 37821055, 37952687, 34150020, 34295905, 35176453, 36169946, 38013600, 36289222 and 3 more
- ILF3: ExTRI2; PMID 34491544
- IRF3: ExTRI2; PMID 35172162
- ITGA4 (integrin subunit alpha 4): ExTRI2 (2 up, 0 down); PMID 36266324
- ITGB1: ExTRI2 (2 up, 0 down); PMID 37659467, 32266107
- JAK2: ExTRI2 (2 up, 0 down); PMID 34950654, 30787270
- JUNB: ExTRI2; PMID 31982139
- KCNQ1OT1 (KCNQ1 opposite strand/antisense transcript 1): ExTRI2; PMID 37243702
- KIF3C: ExTRI2 (2 up, 0 down); PMID 34537760
- KLF6: ExTRI2; PMID 37530646
- KRAS: ExTRI2; PMID 37066277
- KRT1: ExTRI2; PMID 35363433
- KRT10: ExTRI2; PMID 35363433
- KRT18: ExTRI2 (2 up, 0 down); PMID 35136989
- LAMTOR5: ExTRI2 (2 up, 0 down); PMID 29174803
- LDHA: ExTRI2; PMID 35832094, 37481861
- LEF1: ExTRI2 (2 up, 0 down); PMID 32329830, 31253399
- LGR5: ExTRI2; PMID 32705223
- LIFR: ExTRI2 (2 up, 0 down); PMID 34658294
- LINC00294: ExTRI2; PMID 38125436
- LINC00426: ExTRI2; PMID 37392859
- LINC00520: ExTRI2; PMID 36027936
- LINC00680: ExTRI2 (3 up, 0 down); PMID 35501316
- LINC00839: ExTRI2; PMID 37438359
- LINC00958: ExTRI2 (2 up, 0 down); PMID 33531456, 31915027
- LINC01003: ExTRI2; PMID 37270527
- LINC01515: ExTRI2; PMID 37169236
- LONP1: ExTRI2; PMID 38091289
- LPCAT3 (lysophosphatidylcholine acyltransferase 3): ExTRI2 (2 up, 0 down); PMID 38073444
- MAFA: ExTRI2; PMID 35872977
- MALAT1 (metastasis associated lung adenocarcinoma transcript 1): ExTRI2 (10 up, 0 down); PMID 37605570, 33933553, 36212476, 34419065, 36073002, 31818312, 32203053, 34839365 and 2 more
- MAPK14: ExTRI2; PMID 34479400, 34505967
- MEF2C: ExTRI2 (2 up, 2 down); PMID 37762418, 38180567
- MET: ExTRI2 (2 up, 0 down); PMID 32017066, 32792859
- METTL1: ExTRI2; PMID 37694982
- MFN2: ExTRI2; PMID 34150779
- MGLL: ExTRI2 (2 up, 0 down); PMID 35933406
- MGMT: ExTRI2 (2 up, 0 down); PMID 36683086, 34336690
- MIR124-3: ExTRI2 (2 up, 0 down); PMID 36461592
- MIR1246: ExTRI2 (2 up, 0 down); PMID 33898106
- MIR126: ExTRI2; PMID 32939058
- MIR26B: ExTRI2; PMID 34419065
- MIR380: ExTRI2; PMID 35758158
- MIR422A: ExTRI2; PMID 32999283
- MIR6079: ExTRI2; PMID 32030886
- MIS12: ExTRI2 (2 up, 0 down); PMID 33035345
- MKI67: ExTRI2; PMID 35782970
- MKNK2 (MAPK interacting serine/threonine kinase 2): ExTRI2; PMID 34660602
- MMP1: ExTRI2; PMID 33894271
- MMP13: ExTRI2; PMID 31186141
- MMP3: ExTRI2 (2 up, 0 down); PMID 34295905, 33894271
- MOXD1: ExTRI2 (2 up, 0 down); PMID 38200441
- MPG: ExTRI2 (2 up, 0 down); PMID 36683086, 34336690
- MSR1 (macrophage scavenger receptor 1): ExTRI2; PMID 29522752
- MYC: ExTRI2 (20 up, 0 down); PMID 32509177, 38040996, 35761379, 34530916, 29978784, 33355622, 32145676, 32284755 and 9 more
- MYH3: ExTRI2 (2 up, 0 down); PMID 37245538
- MYLK: ExTRI2; PMID 36170767, 38196046
- MYOD1: ExTRI2 (3 up, 0 down); PMID 28878038
- NCAPH (non-SMC condensin I complex subunit H): ExTRI2; PMID 36642844
- NEAT1: ExTRI2 (4 up, 1 down); PMID 35585044, 37688756, 34957107, 34354942
- NEDD1: ExTRI2; PMID 36840486
- NFATC1 (nuclear factor of activated T cells 1): ExTRI2; PMID 32121289, 37957146
- NIFK-AS1: ExTRI2; PMID 34374933
- NLRP1: ExTRI2; PMID 33579825
- NOS2: ExTRI2 (3 up, 3 down); PMID 38180567, 36674918, 34150020, 35165276
- NPC1L1: ExTRI2 (2 up, 0 down); PMID 36583755
- NTMT1: ExTRI2; PMID 38014887
- OPA1: ExTRI2; PMID 34150779
- PARP1 (poly(ADP-ribose) polymerase 1): ExTRI2 (2 up, 0 down); PMID 35179655
- PBX1: ExTRI2; PMID 35261206
- PCAT6: ExTRI2 (2 up, 0 down); PMID 34185427
- PCBP2: ExTRI2; PMID 36267817
- PGR (progesterone receptor): ExTRI2; PMID 36693099
- PIGT (phosphatidylinositol glycan anchor biosynthesis class T): ExTRI2; PMID 38169393
- PIM1: ExTRI2; PMID 32030886
- PKM: ExTRI2; PMID 36413861
- PLAU: ExTRI2 (2 up, 0 down); PMID 35567945
- PMAIP1: ExTRI2; PMID 36497162
- PNN: ExTRI2 (4 up, 0 down); PMID 35996844
- PPARG: ExTRI2; PMID 32245957
- PRDM16: ExTRI2; PMID 32245957
- PROM1: ExTRI2; PMID 34076991
- PSMA3 (proteasome 20S subunit alpha 3): ExTRI2 (2 up, 0 down); PMID 37088992
- PSPH: ExTRI2; PMID 36639869
- PTCH1 (patched 1): ExTRI2 (3 up, 0 down); PMID 37575058
- PTGDR: ExTRI2; PMID 38167126
- PTGER2: ExTRI2 (2 up, 0 down); PMID 37796697
- PTPN11: ExTRI2; PMID 34535671
- PTTG3P: ExTRI2; PMID 34660259
- PXN: ExTRI2; PMID 38190128
- RAB2B: ExTRI2 (2 up, 0 down); PMID 32339511
- RAD51: ExTRI2; PMID 35502895, 36423848
- RBM14: ExTRI2; PMID 36087219
- RBM25: ExTRI2 (2 up, 0 down); PMID 36762777
- REG1A: ExTRI2; PMID 37626036
- RELA: ExTRI2; PMID 33484966, 33894271, 30659266
- RIPK4: ExTRI2; PMID 38086167
- RNGTT (RNA guanylyltransferase and 5'-phosphatase): ExTRI2; PMID 38045284
- RPRD1B: ExTRI2; PMID 36171622
- RPS6: ExTRI2; PMID 38045284
- RUNX2: ExTRI2 (4 up, 0 down); PMID 36705430, 30696066, 37559689, 31896070, 34645714
- SACK1D: ExTRI2 (2 up, 0 down); PMID 38043628
- SBK1: ExTRI2; PMID 38135832
- SEC62 (SEC62 preprotein translocation factor): ExTRI2 (3 up, 0 down); PMID 31395342, 33858476
- SERPINE1: ExTRI2 (3 up, 0 down); PMID 34645279
- SERPINF1: ExTRI2; PMID 33061938
- SHH: ExTRI2; PMID 32765970
- SIRT1: ExTRI2; PMID 37087022, 37353804, 36030287, 35501316
- SLC2A1: ExTRI2 (2 up, 0 down); PMID 32245489, 32626532, 38125436
- SLC2A4: ExTRI2; PMID 36058761
- SLIT2: ExTRI2 (2 up, 0 down); PMID 37958523
- SMAD3 (SMAD family member 3): ExTRI2 (2 up, 0 down); PMID 34727293, 38133427
- SMS: ExTRI2; PMID 36276112, 38097948
- SMURF2: ExTRI2 (2 up, 0 down); PMID 37273781
- SNAI1: ExTRI2 (6 up, 0 down); PMID 34457066, 34917148, 32512975, 32483411, 38057853, 36945110, 31991845, 36999803
- SND1: ExTRI2; PMID 36730541
- SNHG1: ExTRI2; PMID 37772373
- SNHG17: ExTRI2 (2 up, 0 down); PMID 35902569
- SNHG3 (small nucleolar RNA host gene 3): ExTRI2 (2 up, 0 down); PMID 37606168, 37823387
- SNHG7: ExTRI2 (3 up, 0 down); PMID 36174881, 37999596, 35405116
- SOX2: ExTRI2 (6 up, 0 down); PMID 36977205, 31230592, 34076991, 28991227, 30787270, 37575058, 37658588
- SOX4: ExTRI2; PMID 38195035, 37249063
- SP7: ExTRI2; PMID 30696066
- SPP1: ExTRI2; PMID 34645714
- SREBF1: ExTRI2 (2 up, 0 down); PMID 34865263
- SSTR2: ExTRI2; PMID 7209275
- SSTR5: ExTRI2; PMID 7209275
- ST3GAL5: ExTRI2; PMID 35782970
- STAG3 (STAG3 cohesin complex component): ExTRI2; PMID 37828232
- STEAP2: ExTRI2; PMID 35436987
- STUB1: ExTRI2; PMID 36587923
- SUV39H2: ExTRI2; PMID 36806557
- SVIL-AS1: ExTRI2 (2 up, 0 down); PMID 35068325
- TBX21: ExTRI2; PMID 38030520
- TCF7: ExTRI2 (2 up, 1 down); PMID 33637761, 32158230
- TEAD1 (TEA domain transcription factor 1): ExTRI2; PMID 33862464, 37914138
- TEK: ExTRI2 (3 up, 0 down); PMID 33681207, 37819742
- TGFB1: ExTRI2 (6 up, 2 down); PMID 33992834, 32148516, 31991845, 38133427, 37494067, 33414476
- THAP7: ExTRI2 (2 up, 0 down); PMID 34608273
- THRAP3: ExTRI2 (2 up, 0 down); PMID 36762777
- TLR4: ExTRI2 (2 up, 0 down); PMID 36920907, 35040253
- TMBIM6: ExTRI2; PMID 36747144
- TNF: ExTRI2 (4 up, 5 down); PMID 37952687, 35176453, 36169946, 33910903, 38013600, 36700958, 37494067
- TNKS: ExTRI2; PMID 32668092
- TP53: ExTRI2 (5 up, 2 down); PMID 37809663, 35154467, 32631113, 35503144, 32765970, 35512709, 31931413
- TRAF5: ExTRI2 (2 up, 0 down); PMID 38088510, 33555197
- TRAF6: ExTRI2 (4 up, 1 down); PMID 35145841, 33165191, 30567729, 32121289
- TRPC3: ExTRI2; PMID 35869392
- TRPM7: ExTRI2; PMID 37037089
- TUG1: ExTRI2; PMID 36653890
- TXNDC5: ExTRI2; PMID 35117988, 35987795
- UCA1: ExTRI2; PMID 34809621
- UCP1: ExTRI2; PMID 32245957
- USP13: ExTRI2; PMID 36528756
- USP4: ExTRI2; PMID 36762777, 34335955
- VCL: ExTRI2; PMID 38190128
- VEGFA: ExTRI2 (8 up, 1 down); PMID 37356601, 33681207, 32148516, 30696066, 34950654, 36736874, 35595748, 34658294
- VGF: ExTRI2; PMID 37742030
- VIM: ExTRI2 (2 up, 2 down); PMID 37268752, 31982139, 32668092
- WFDC21P: ExTRI2; PMID 36387210
- WIF1: ExTRI2; PMID 36546578
- WTAP: ExTRI2 (2 up, 1 down); PMID 30038300, 37231451, 36149370, 37194014, 37854284, 30953473
- WWP2: ExTRI2 (2 up, 0 down); PMID 35880837
- WWTR1 (WW domain containing transcription regulator 1): SIGNOR (2 up, 0 down); PMID 27117702
- YAP1: ExTRI2 (3 up, 2 down); PMID 36790471, 36653190, 33495421, 37417881, 36609396, 35176940, 31818312
- YY1: ExTRI2; PMID 35038059
- ZBTB7C: ExTRI2; PMID 37121538
- ZNF677: ExTRI2; PMID 35678231

Repressed targets (202):
- CDKN1A: ExTRI2; PMID 36765397, 33431790, 35154467, 28247949
- NRIP1: ExTRI2 (0 up, 2 down); PMID 33869171
- OPTN: ExTRI2; PMID 35980802
- ZBTB7A: ExTRI2; PMID 37498409
- LATS2: ExTRI2 (1 up, 1 down); PMID 35902569, 35923112
- TTC4: ExTRI2 (1 up, 1 down); PMID 37431792, 38058818
- UGT2B7: ExTRI2; PMID 33387482
- MTOR: ExTRI2 (3 up, 2 down); PMID 34865263, 32765970, 37963715, 37559091
- MZF1 (myeloid zinc finger 1): ExTRI2; PMID 29842885
- SOCS5 (suppressor of cytokine signaling 5): ExTRI2; PMID 34616359
- TET1: ExTRI2 (0 up, 3 down); PMID 34130310
- H2AX: ExTRI2; PMID 36114749
- STAT3: ExTRI2 (1 up, 1 down); PMID 37231451, 38001065, 37275442
- PPARA (peroxisome proliferator activated receptor alpha): ExTRI2; PMID 30428350
- KLF2: ExTRI2; PMID 33758320
- LINC01615: ExTRI2; PMID 36576581
- USP29: ExTRI2; PMID 34562326
- RIGI: ExTRI2 (0 up, 2 down); PMID 33536170, 34929018
- CCL2: ExTRI2 (0 up, 5 down); PMID 34893641, 37932814
- CNBP: ExTRI2; PMID 37606168
- SIRT2 (sirtuin 2): ExTRI2; PMID 38216561
- COL2A1: ExTRI2; PMID 35007741
- FOXO1: ExTRI2 (0 up, 2 down); PMID 37072646, 38104484, 37891533
- BAX: ExTRI2 (2 up, 2 down); PMID 38040996, 34279591, 36765397, 30886897, 34413770, 30774445
- ARID1B: ExTRI2; PMID 37355654
- TRAF3: ExTRI2 (0 up, 2 down); PMID 36752613
- HLA-C: ExTRI2; PMID 33553352
